# iclR

Organism: Escherichia coli K-12 MG1655
Source: RegulonDB 14.5
Location: 4222804-4223628, reverse strand
Promoter sequences: the transcription start is the capital letter

Genes in order:
1. iclR (b4018): DNA-binding transcriptional repressor IclR

Transcription units:
- iclR, from promoter iclRp, start -24 from iclR, sequence ctcatcggatcagttcagtaactattgcattagctaacaataaaaatgaaaatgatttccAcgatacagaaaaaagagact; activated by FadR; repressed by IclR-pyruvate. Unrated evidence, PMID 2185227.
